# NOC2L (NOC2 like nucleolar associated transcriptional repressor)

Organism: Homo sapiens
Source: CollecTRI2
Regulator class: transcription cofactor
Content: signed links from curated resources and from text mining of abstracts (ExTRI2); counts in brackets are statements of an increase or a decrease

Repressed targets (4):
- CDKN1A (cyclin dependent kinase inhibitor 1A): ExTRI2 (0 up, 3 down); PMID 20123734, 20959462
- TP53 (tumor protein p53): ExTRI2 (0 up, 10 down); PMID 32931817, 20959462, 22363708, 16322561, 33519211, 25201955
- FOXO3 (forkhead box O3): ExTRI2 (0 up, 3 down); PMID 33519211
- BAX (BCL2 associated X, apoptosis regulator): ExTRI2; PMID 20959462

Targets with no sign in the literature, given a negative sign by the database's default rules (2):
- TP63 (tumor protein p63): ExTRI2; PMID 29490983
- LAMB2 (laminin subunit beta 2): ExTRI2; PMID 29490983
